syngap1b (ZFIN:ZDB-GENE-100921-2)
Organism: Danio rerio
Type: Gene Ontology causal activity model

Annotated activities:
- syngap1b acts causally upstream of or within brain morphogenesis [PMID 25882707]
- syngap1b acts causally upstream of or within swimming behavior [PMID 25882707]